Reaction catalysed:
- GTP + H2O = GDP + phosphate + H(+)
Rhea reactions: GTP + H2O = GDP + phosphate + H(+) (RHEA:19669)

- Limosilactobacillus fermentum (strain NBRC 3956 / LMG 18251) (Lactobacillus fermentum): lepA (B2GBR9)
- Limosilactobacillus reuteri (strain DSM 20016) (Lactobacillus reuteri): lepA (A5VJE9)
- Limosilactobacillus reuteri subsp. reuteri (strain JCM 1112) (Lactobacillus reuteri): lepA (B2G6W5)
- Listeria innocua serovar 6a (strain ATCC BAA-680 / CLIP 11262): lepA (Q92BN4)
- Listeria monocytogenes serotype 4a (strain HCC23): lepA (B8DE32)
- Listeria monocytogenes serotype 4b (strain CLIP80459): lepA (C1KVC6)
- Listeria monocytogenes serotype 4b (strain F2365): lepA (Q71ZJ1)
- Listeria monocytogenes serovar 1/2a (strain ATCC BAA-679 / EGD-e): lepA (Q8Y742)
- Listeria welshimeri serovar 6b (strain ATCC 35897 / DSM 20650 / CCUG 15529 / CIP 8149 / NCTC 11857 / SLCC 5334 / V8): lepA (A0AIS8)
- Macrococcoides caseolyticum (strain JCSC5402) (Macrococcus caseolyticus): lepA (B9E6X5)
- Magnetococcus marinus (strain ATCC BAA-1437 / JCM 17883 / MC-1): lepA (A0L631)
- Malacoplasma penetrans (strain HF-2) (Mycoplasma penetrans): lepA (Q8EWZ9)
- Mannheimia succiniciproducens (strain KCTC 0769BP / MBEL55E): lepA (Q65VN2)
- Maricaulis maris (strain MCS10) (Caulobacter maris): lepA (Q0ATE3)
- Maridesulfovibrio salexigens (strain ATCC 14822 / DSM 2638 / NCIMB 8403 / VKM B-1763) (Desulfovibrio salexigens): lepA (C6BST2)
- Marinobacter nauticus (strain ATCC 700491 / DSM 11845 / VT8) (Marinobacter aquaeolei): lepA (A1U2V8)
- Mesomycoplasma hyopneumoniae (strain 232) (Mycoplasma hyopneumoniae): lepA (Q9ZHZ8)
- Mesomycoplasma hyopneumoniae (strain 7448) (Mycoplasma hyopneumoniae): lepA (Q4A8T9)
- Mesomycoplasma hyopneumoniae (strain J / ATCC 25934 / NCTC 10110) (Mycoplasma hyopneumoniae): lepA (Q4AAQ8)
- Mesoplasma florum (strain ATCC 33453 / NBRC 100688 / NCTC 11704 / L1) (Acholeplasma florum): lepA (Q6F0Z2)
- Mesorhizobium japonicum (strain LMG 29417 / CECT 9101 / MAFF 303099) (Mesorhizobium loti (strain MAFF 303099)): lepA (Q98DV1)
- Metamycoplasma arthritidis (strain 158L3-1) (Mycoplasma arthritidis): lepA (B3PLU0)
- Methylibium petroleiphilum (strain ATCC BAA-1232 / LMG 22953 / PM1): lepA (A2SDH0)
- Methylobacillus flagellatus (strain ATCC 51484 / DSM 6875 / VKM B-1610 / KT): lepA1 (Q1H2L5)
- Methylobacterium nodulans (strain LMG 21967 / CNCM I-2342 / ORS 2060): lepA (B8IMT0)
- Methylobacterium sp. (strain 4-46): lepA (B0UFE0)
- Methylocella silvestris (strain DSM 15510 / CIP 108128 / LMG 27833 / NCIMB 13906 / BL2): lepA (B8ENL1)
- Methylococcus capsulatus (strain ATCC 33009 / NCIMB 11132 / Bath): lepA (Q608M4)
- Methylorubrum extorquens (strain CM4 / NCIMB 13688) (Methylobacterium extorquens): lepA (B7KR78)
- Methylorubrum populi (strain ATCC BAA-705 / NCIMB 13946 / BJ001) (Methylobacterium populi): lepA (B1ZC10)
- Micrococcus luteus (strain ATCC 4698 / DSM 20030 / JCM 1464 / CCM 169 / CCUG 5858 / IAM 1056 / NBRC 3333 / NCIMB 9278 / NCTC 2665 / VKM Ac-2230) (Micrococcus lysodeikticus): lepA (C5CCD4)
- Microcystis aeruginosa (strain NIES-843 / IAM M-2473): lepA (B0JQT7)
- Moorella thermoacetica (strain ATCC 39073 / JCM 9320): lepA (Q2RKX8)
- Mycobacterium bovis (strain ATCC BAA-935 / AF2122/97): lepA (P65270)
- Mycobacterium bovis (strain BCG / Pasteur 1173P2): lepA (A1KL96)
- Mycobacterium bovis (strain BCG / Tokyo 172 / ATCC 35737 / TMC 1019): lepA (C1AQW9)
- Mycobacterium leprae (strain Br4923): lepA (B8ZUS2)
- Mycobacterium leprae (strain TN): lepA (P53530)
- Mycobacterium sp. (strain JLS): lepA (A3Q2A6)
- Mycobacterium sp. (strain KMS): lepA (A1UIU2)
- Mycobacterium sp. (strain MCS): lepA (Q1B684)
- Mycobacterium tuberculosis (strain ATCC 25177 / H37Ra): lepA (A5U598)
- Mycobacterium tuberculosis (strain ATCC 25618 / H37Rv): lepA (P9WK97)
- Mycobacterium tuberculosis (strain CDC 1551 / Oshkosh): lepA (P9WK96)
- Mycolicibacterium paratuberculosis (strain ATCC BAA-968 / K-10) (Mycobacterium paratuberculosis): lepA (P60791)
- Mycoplasma capricolum subsp. capricolum (strain California kid / ATCC 27343 / NCTC 10154): lepA (Q2SSF7)
- Mycoplasma mobile (strain ATCC 43663 / 163K / NCTC 11711) (Mesomycoplasma mobile): lepA (Q6KHP1)
- Mycoplasma mycoides subsp. mycoides SC (strain CCUG 32753 / NCTC 10114 / PG1): lepA (Q6MTR6)
- Mycoplasmoides gallisepticum (strain R(low / passage 15 / clone 2)) (Mycoplasma gallisepticum): lepA (Q7NAT2)
- Mycoplasmoides genitalium (strain ATCC 33530 / DSM 19775 / NCTC 10195 / G37) (Mycoplasma genitalium): lepA (P47384)
- Mycoplasmoides pneumoniae (strain ATCC 29342 / M129 / Subtype 1) (Mycoplasma pneumoniae): lepA (P75498)
- Mycoplasmopsis agalactiae (strain NCTC 10123 / CIP 59.7 / PG2) (Mycoplasma agalactiae): lepA (A5IYS0)
- Mycoplasmopsis fermentans (strain ATCC 19989 / NBRC 14854 / NCTC 10117 / PG18) (Mycoplasma fermentans): lepA (Q8GCP5)
- Mycoplasmopsis pulmonis (strain UAB CTIP) (Mycoplasma pulmonis): lepA (Q98QW3)
- Mycoplasmopsis synoviae (strain 53) (Mycoplasma synoviae): lepA (Q4A5S3)
- Myxococcus xanthus (strain DK1622): lepA (Q1D6M1)
- Neisseria gonorrhoeae (strain ATCC 700825 / FA 1090): lepA (Q5F9P9)
- Neisseria gonorrhoeae (strain NCCP11945): lepA (B4RK41)
- Neisseria meningitidis serogroup A / serotype 4A (strain DSM 15465 / Z2491): lepA (Q9JV65)
- Neisseria meningitidis serogroup B (strain ATCC BAA-335 / MC58): lepA (Q9K055)
- Neisseria meningitidis serogroup C (strain 053442): lepA (A9M3J8)
- Neisseria meningitidis serogroup C / serotype 2a (strain ATCC 700532 / DSM 15464 / FAM18): lepA (A1KT27)
- Nitratidesulfovibrio vulgaris (strain ATCC 29579 / DSM 644 / CCUG 34227 / NCIMB 8303 / VKM B-1760 / Hildenborough) (Desulfovibrio vulgaris): lepA (Q72E76)
- Nitratidesulfovibrio vulgaris (strain DSM 19637 / Miyazaki F) (Desulfovibrio vulgaris): lepA (B8DIZ5)
- Nitratiruptor sp. (strain SB155-2): lepA (A6Q241)
- Nitrobacter hamburgensis (strain DSM 10229 / NCIMB 13809 / X14): lepA (Q1QR19)
- Nitrobacter winogradskyi (strain ATCC 25391 / DSM 10237 / CIP 104748 / NCIMB 11846 / Nb-255): lepA (Q3SVT1)
- Nitrosococcus oceani (strain ATCC 19707 / BCRC 17464 / JCM 30415 / NCIMB 11848 / C-107): lepA (Q3J8D2)
- Nitrosomonas europaea (strain ATCC 19718 / CIP 103999 / KCTC 2705 / NBRC 14298): lepA (Q820H8)
- Nitrosomonas eutropha (strain DSM 101675 / C91 / Nm57): lepA (Q0AF67)
- Nitrosospira multiformis (strain ATCC 25196 / NCIMB 11849 / C 71): lepA (Q2Y873)
- Nocardia farcinica (strain IFM 10152): lepA (Q5YZZ7)
- Nostoc punctiforme (strain ATCC 29133 / PCC 73102): lepA (B2J0M4)
- Nostoc sp. (strain PCC 7120 / SAG 25.82 / UTEX 2576): lepA (Q8YU48)
- Novosphingobium aromaticivorans (strain ATCC 700278 / DSM 12444 / CCUG 56034 / CIP 105152 / NBRC 16084 / F199): lepA (Q2G550)
- Oceanobacillus iheyensis (strain DSM 14371 / CIP 107618 / JCM 11309 / KCTC 3954 / HTE831): lepA (Q8CXD0)
- Oleidesulfovibrio alaskensis (strain ATCC BAA-1058 / DSM 17464 / G20) (Desulfovibrio alaskensis): lepA (Q30XI4)
- Onion yellows phytoplasma (strain OY-M): lepA (P60792)
- Orientia tsutsugamushi (strain Boryong) (Rickettsia tsutsugamushi): lepA (A5CE57)
- Orientia tsutsugamushi (strain Ikeda) (Rickettsia tsutsugamushi): lepA (B3CRQ1)
- Paenarthrobacter aurescens (strain TC1): lepA (A1R6W8)
- Parabacteroides distasonis (strain ATCC 8503 / DSM 20701 / CIP 104284 / JCM 5825 / NCTC 11152): lepA (A6LC18)
- Paraburkholderia phymatum (strain DSM 17167 / CIP 108236 / LMG 21445 / STM815) (Burkholderia phymatum): lepA (B2JFK0)
- Paraburkholderia phytofirmans (strain DSM 17436 / LMG 22146 / PsJN) (Burkholderia phytofirmans): lepA (B2SZV7)
- Paraburkholderia xenovorans (strain LB400): lepA (Q13VM6)
- Paracidovorax citrulli (strain AAC00-1) (Acidovorax citrulli): lepA (A1TLE7)
- Paramagnetospirillum magneticum (strain ATCC 700264 / AMB-1) (Magnetospirillum magneticum): lepA (Q2W0F9)
- Parasynechococcus marenigrum (strain WH8102): lepA (Q7U5L9)
- Pasteurella multocida (strain Pm70): lepA (P57806)
- Pectobacterium atrosepticum (strain SCRI 1043 / ATCC BAA-672) (Erwinia carotovora subsp. atroseptica): lepA (Q6D217)
- Pectobacterium carotovorum subsp. carotovorum (strain PC1): lepA (C6DC02)
- Pelagibacter ubique (strain HTCC1062): lepA (Q4FNH3)
- Pelobacter propionicus (strain DSM 2379 / NBRC 103807 / OttBd1): lepA (A1ARG8)
- Pelodictyon phaeoclathratiforme (strain DSM 5477 / BU-1): lepA (B4SBG4)
- Pelotomaculum thermopropionicum (strain DSM 13744 / JCM 10971 / SI): lepA (A5D3X6)
- Phocaeicola vulgatus (strain ATCC 8482 / DSM 1447 / JCM 5826 / CCUG 4940 / NBRC 14291 / NCTC 11154) (Bacteroides vulgatus): lepA (A6L744)
- Photobacterium profundum (strain SS9): lepA (Q6LMS0)
- Photorhabdus laumondii subsp. laumondii (strain DSM 15139 / CIP 105565 / TT01) (Photorhabdus luminescens subsp. laumondii): lepA (Q7N1X3)
- Phytoplasma australiense: lepA (B1V9C5)
- Phytoplasma mali (strain AT): lepA (B3QZT9)
- Picosynechococcus sp. (strain ATCC 27264 / PCC 7002 / PR-6) (Agmenellum quadruplicatum): lepA (B1XK44)
- Polaromonas naphthalenivorans (strain CJ2): lepA (A1VRT5)
- Polaromonas sp. (strain JS666 / ATCC BAA-500): lepA (Q126K0)
- Polynucleobacter asymbioticus (strain DSM 18221 / CIP 109841 / QLW-P1DMWA-1) (Polynucleobacter necessarius subsp. asymbioticus): lepA (A4SVW0)
- Polynucleobacter necessarius subsp. necessarius (strain STIR1): lepA (B1XTL2)
- Porphyromonas gingivalis (strain ATCC 33277 / DSM 20709 / CIP 103683 / JCM 12257 / NCTC 11834 / 2561): lepA (B2RKK1)
- Porphyromonas gingivalis (strain ATCC BAA-308 / W83): lepA (Q7MV56)
- Prochlorococcus marinus (strain AS9601): lepA (A2BPP8)
- Prochlorococcus marinus (strain MIT 9211): lepA (A9BE39)
- Prochlorococcus marinus (strain MIT 9215): lepA (A8G3D2)
- Prochlorococcus marinus (strain MIT 9301): lepA (A3PBD8)
- Prochlorococcus marinus (strain MIT 9303): lepA (A2CBG9)
- Prochlorococcus marinus (strain MIT 9312): lepA (Q31CB8)
- Prochlorococcus marinus (strain MIT 9313): lepA (Q7V8S4)
- Prochlorococcus marinus (strain MIT 9515): lepA (A2BV79)
- Prochlorococcus marinus (strain NATL1A): lepA (A2C0M8)
- Prochlorococcus marinus (strain NATL2A): lepA (Q46GZ6)
- Prochlorococcus marinus (strain SARG / CCMP1375 / SS120): lepA (Q7VDF7)
- Prochlorococcus marinus subsp. pastoris (strain CCMP1986 / NIES-2087 / MED4): lepA (Q7V2Q1)
- Prosthecochloris aestuarii (strain DSM 271 / SK 413): lepA (B4S9B7)
- Proteus mirabilis (strain HI4320): lepA (B4F049)
- Protochlamydia amoebophila (strain UWE25): lepA (Q6MEF3)
- Pseudarthrobacter chlorophenolicus (strain ATCC 700700 / DSM 12829 / CIP 107037 / JCM 12360 / KCTC 9906 / NCIMB 13794 / A6) (Arthrobacter chlorophenolicus): lepA (B8H8S3)
- Pseudoalteromonas atlantica (strain T6c / ATCC BAA-1087): lepA (Q15R31)
- Pseudoalteromonas translucida (strain TAC 125): lepA (Q3IDL4)
- Pseudomonas aeruginosa (strain ATCC 15692 / DSM 22644 / CIP 104116 / JCM 14847 / LMG 12228 / 1C / PRS 101 / PAO1): lepA (Q9I5G8)
- Pseudomonas aeruginosa (strain LESB58): lepA (B7UYX5)
- Pseudomonas aeruginosa (strain UCBPP-PA14): lepA (Q02HR9)
- Pseudomonas entomophila (strain DSM 28517 / CCUG 61470 / CECT 7985 / L48): lepA (Q1I5V6)
- Pseudomonas fluorescens: lepA (P26843)
- Pseudomonas fluorescens (strain ATCC BAA-477 / NRRL B-23932 / Pf-5): lepA (Q4KHT3)
- Pseudomonas fluorescens (strain Pf0-1): lepA (Q3KHM1)
- Pseudomonas fluorescens (strain SBW25): lepA (C3K6G8)
- Pseudomonas paraeruginosa (strain DSM 24068 / PA7) (Pseudomonas aeruginosa (strain PA7)): lepA (A6VAK9)
- Pseudomonas putida (strain ATCC 47054 / DSM 6125 / CFBP 8728 / NCIMB 11950 / KT2440): lepA (Q88MY7)
- Pseudomonas putida (strain ATCC 700007 / DSM 6899 / JCM 31910 / BCRC 17059 / LMG 24140 / F1): lepA (A5W8F4)
- Pseudomonas putida (strain GB-1): lepA (B0KV29)
- Pseudomonas putida (strain W619): lepA (B1J4D8)
- Pseudomonas savastanoi pv. phaseolicola (strain 1448A / Race 6) (Pseudomonas syringae pv. phaseolicola (strain 1448A / Race 6)): lepA (Q48EV0)
- Pseudomonas syringae pv. syringae (strain B728a): lepA (Q4ZPD8)
- Pseudomonas syringae pv. tomato (strain ATCC BAA-871 / DC3000): lepA (Q87XF8)
- Psychrobacter arcticus (strain DSM 17307 / VKM B-2377 / 273-4): lepA (Q4FUV9)
- Psychrobacter cryohalolentis (strain ATCC BAA-1226 / DSM 17306 / VKM B-2378 / K5): lepA (Q1QDV6)
- Psychrobacter sp. (strain PRwf-1): lepA (A5WCD6)
- Psychromonas ingrahamii (strain DSM 17664 / CCUG 51855 / 37): lepA (A1SSM6)
- Ralstonia nicotianae (strain ATCC BAA-1114 / GMI1000) (Ralstonia solanacearum): lepA (Q8Y0I4)
- Ralstonia pickettii (strain 12J): lepA (B2U978)
- Rhizobium etli (strain ATCC 51251 / DSM 11541 / JCM 21823 / NBRC 15573 / CFN 42): lepA (Q2KDL5)
- Rhizobium etli (strain CIAT 652): lepA (B3PYC6)
- Rhizobium johnstonii (strain DSM 114642 / LMG 32736 / 3841) (Rhizobium leguminosarum bv. viciae): lepA (Q1MMQ8)
- Rhizobium leguminosarum bv. trifolii (strain WSM2304): lepA (B5ZXQ5)
- Rhizobium meliloti (strain 1021) (Ensifer meliloti) (Sinorhizobium meliloti): lepA (Q92SU3)
- Rhizorhabdus wittichii (strain DSM 6014 / CCUG 31198 / JCM 15750 / NBRC 105917 / EY 4224 / RW1) (Sphingomonas wittichii): lepA (A5VB59)
- Rhodococcus jostii (strain RHA1): lepA (Q0SH84)
- Rhodococcus opacus (strain B4): lepA (C1AUN7)
- Rhodopirellula baltica (strain DSM 10527 / NCIMB 13988 / SH1): lepA1 (Q7UX15), lepA2 (Q7UE01)
- Rhodopseudomonas palustris (strain ATCC BAA-98 / CGA009): lepA (P60793)
- Rhodopseudomonas palustris (strain BisA53): lepA (Q07TF1)
- Rhodopseudomonas palustris (strain BisB18): lepA (Q21BS0)
- Rhodopseudomonas palustris (strain BisB5): lepA (Q13E78)
- Rhodopseudomonas palustris (strain HaA2): lepA (Q2J2Y0)
- Rhodopseudomonas palustris (strain TIE-1): lepA (B3Q991)
- Rhodospirillum centenum (strain ATCC 51521 / SW): lepA (B6IUG3)
- Rhodospirillum rubrum (strain ATCC 11170 / ATH 1.1.1 / DSM 467 / LMG 4362 / NCIMB 8255 / S1): lepA (Q2RNY6)
- Rickettsia africae (strain ESF-5): lepA (C3PMX3)
- Rickettsia akari (strain Hartford): lepA (A8GMT1)
- Rickettsia bellii (strain OSU 85-389): lepA (A8GW16)
- Rickettsia canadensis (strain McKiel): lepA (A8EY28)
- Rickettsia conorii (strain ATCC VR-613 / Malish 7): lepA (Q92IQ1)
- Rickettsia felis (strain ATCC VR-1525 / URRWXCal2) (Rickettsia azadi): lepA (Q4UKS2)
- Rickettsia peacockii (strain Rustic): lepA (C4K153)
- Rickettsia prowazekii (strain Madrid E): lepA (Q9ZDQ1)
- Rickettsia rickettsii (strain Iowa): lepA (B0BWV5)
- Rickettsia rickettsii (strain Sheila Smith): lepA (A8GRF6)
- Rickettsia typhi (strain ATCC VR-144 / Wilmington): lepA (Q68X95)
- Rippkaea orientalis (strain PCC 8801 / RF-1) (Cyanothece sp. (strain PCC 8801)): lepA (B7K3Z7)
- Roseobacter denitrificans (strain ATCC 33942 / OCh 114) (Erythrobacter sp. (strain OCh 114)) (Roseobacter denitrificans): lepA (Q16BA3)
- Rubrobacter xylanophilus (strain DSM 9941 / JCM 11954 / NBRC 16129 / PRD-1): lepA (Q1AVV0)
- Ruegeria pomeroyi (strain ATCC 700808 / DSM 15171 / DSS-3) (Silicibacter pomeroyi): lepA (Q5LUS0)
- Ruegeria sp. (strain TM1040) (Silicibacter sp.): lepA (Q1GIV5)
- Ruminiclostridium cellulolyticum (strain ATCC 35319 / DSM 5812 / JCM 6584 / H10) (Clostridium cellulolyticum): lepA (B8I3E6)
- Ruthia magnifica subsp. Calyptogena magnifica: lepA (A1AWP9)
- Saccharophagus degradans (strain 2-40 / ATCC 43961 / DSM 17024): lepA (Q21IH3)
- Salmonella agona (strain SL483): lepA (B5F1G3)
- Salmonella arizonae (strain ATCC BAA-731 / CDC346-86 / RSK2980): lepA (A9MGX5)
- Salmonella choleraesuis (strain SC-B67): lepA (Q57LC8)
- Salmonella dublin (strain CT_02021853): lepA (B5FRC7)
- Salmonella enteritidis PT4 (strain P125109): lepA (B5QTV0)
- Salmonella gallinarum (strain 287/91 / NCTC 13346): lepA (B5RD51)
- Salmonella heidelberg (strain SL476): lepA (B4TE17)
- Salmonella newport (strain SL254): lepA (B4T1G0)
- Salmonella paratyphi A (strain AKU_12601): lepA (B5BAS8)
- Salmonella paratyphi A (strain ATCC 9150 / SARB42): lepA (Q5PNC0)
- Salmonella paratyphi C (strain RKS4594): lepA (C0PYG5)
- Salmonella schwarzengrund (strain CVM19633): lepA (B4TS16)
- Salmonella typhi: lepA (P0A1W5)
- Salmonella typhimurium (strain LT2 / SGSC1412 / ATCC 700720): lepA (P0A1W4)
- Serratia proteamaculans (strain 568): lepA (A8GI27)
- Shewanella amazonensis (strain ATCC BAA-1098 / SB2B): lepA (A1S3X9)
- Shewanella baltica (strain OS155 / ATCC BAA-1091): lepA (A3D1V4)
- Shewanella baltica (strain OS185): lepA (A6WKQ5)
- Shewanella baltica (strain OS195): lepA (A9L5N4)
- Shewanella baltica (strain OS223): lepA (B8EBQ4)
- Shewanella denitrificans (strain OS217 / ATCC BAA-1090 / DSM 15013): lepA (Q12KH9)
- Shewanella frigidimarina (strain NCIMB 400): lepA (Q07YZ4)
- Shewanella halifaxensis (strain HAW-EB4): lepA (B0TIV5)
- Shewanella loihica (strain ATCC BAA-1088 / PV-4): lepA (A3QBS5)
- Shewanella oneidensis (strain ATCC 700550 / JCM 31522 / CIP 106686 / LMG 19005 / NCIMB 14063 / MR-1): lepA (Q8EH83)
- Shewanella pealeana (strain ATCC 700345 / ANG-SQ1): lepA (A8H1C5)
- Shewanella piezotolerans (strain WP3 / JCM 13877): lepA (B8CQJ7)
- Shewanella putrefaciens (strain CN-32 / ATCC BAA-453): lepA (A4Y4K2)
- Shewanella sediminis (strain HAW-EB3): lepA (A8FSD4)
- Shewanella sp. (strain ANA-3): lepA (A0KZN4)
- Shewanella sp. (strain MR-4): lepA (Q0HG96)
- Shewanella sp. (strain MR-7): lepA (Q0HSI9)
- Shewanella sp. (strain W3-18-1): lepA (A1RMC9)
- Shewanella woodyi (strain ATCC 51908 / MS32): lepA (B1KI55)
- Shigella boydii serotype 18 (strain CDC 3083-94 / BS512): lepA (B2TYI0)
- Shigella boydii serotype 4 (strain Sb227): lepA (Q31XR8)
- Shigella dysenteriae serotype 1 (strain Sd197): lepA (Q32CV2)
- Shigella flexneri: lepA (P60788)
- Shigella flexneri serotype 5b (strain 8401): lepA (Q0T1T6)
- Shigella sonnei (strain Ss046): lepA (Q3YYU7)
- Shouchella clausii (strain KSM-K16) (Alkalihalobacillus clausii): lepA (Q5WHG5)
- Sodalis glossinidius (strain morsitans): lepA (Q2NS11)
- Solibacter usitatus (strain Ellin6076): lepA (Q01SV7)
- Sorangium cellulosum (strain So ce56) (Polyangium cellulosum (strain So ce56)): lepA (A9GWZ4)
- Sphingopyxis alaskensis (strain DSM 13593 / LMG 18877 / RB2256) (Sphingomonas alaskensis): lepA (Q1GRH5)
- Staphylococcus aureus (strain COL): lepA (Q5HFH6)
- Staphylococcus aureus (strain JH1): lepA (A6U257)
- Staphylococcus aureus (strain JH9): lepA (A5ITB2)
- Staphylococcus aureus (strain MRSA252): lepA (Q6GGB6)
- Staphylococcus aureus (strain MSSA476): lepA (Q6G8Y3)
- Staphylococcus aureus (strain MW2): lepA (Q8NWA7)
- Staphylococcus aureus (strain Mu3 / ATCC 700698): lepA (A7X2Y7)
- Staphylococcus aureus (strain Mu50 / ATCC 700699): lepA (P65271)
- Staphylococcus aureus (strain N315): lepA (P65272)
- Staphylococcus aureus (strain NCTC 8325 / PS 47): lepA (Q2FXY7)
- Staphylococcus aureus (strain Newman): lepA (A6QHC7)
- Staphylococcus aureus (strain USA300 / TCH1516): lepA (A8Z4C4)
- Staphylococcus aureus (strain USA300): lepA (Q2FGD9)
- Staphylococcus aureus (strain bovine RF122 / ET3-1): lepA (Q2YT42)
- Staphylococcus carnosus (strain TM300): lepA (B9DNK4)
- Staphylococcus epidermidis (strain ATCC 12228 / FDA PCI 1200): lepA (Q8CP13)
- Staphylococcus epidermidis (strain ATCC 35984 / DSM 28319 / BCRC 17069 / CCUG 31568 / BM 3577 / RP62A): lepA (Q5HNW2)
- Staphylococcus haemolyticus (strain JCSC1435): lepA (Q4L6T4)
- Staphylococcus saprophyticus subsp. saprophyticus (strain ATCC 15305 / DSM 20229 / NCIMB 8711 / NCTC 7292 / S-41): lepA (Q49Y26)
- Stenotrophomonas maltophilia (strain K279a): lepA (B2FQC4)
- Stenotrophomonas maltophilia (strain R551-3): lepA (B4SRL3)
- Streptococcus agalactiae serotype III (strain NEM316): lepA (P65273)
- Streptococcus agalactiae serotype Ia (strain ATCC 27591 / A909 / CDC SS700): lepA (Q3K1F9)
- Streptococcus agalactiae serotype V (strain ATCC BAA-611 / 2603 V/R): lepA (P65274)
- Streptococcus equi subsp. equi (strain 4047): lepA (C0M8H9)
- Streptococcus equi subsp. zooepidemicus (strain H70): lepA (C0MDV7)
- Streptococcus equi subsp. zooepidemicus (strain MGCS10565): lepA (B4U3G9)
- Streptococcus gordonii (strain Challis / ATCC 35105 / BCRC 15272 / CH1 / DL1 / V288): lepA (A8AWG3)
- Streptococcus mutans serotype c (strain ATCC 700610 / UA159): lepA (Q8DTF3)
- Streptococcus pneumoniae (strain 70585): lepA (C1C7G9)
- Streptococcus pneumoniae (strain ATCC 700669 / Spain 23F-1): lepA (B8ZQ69)
- Streptococcus pneumoniae (strain ATCC BAA-255 / R6): lepA (Q8DPN5)
- Streptococcus pneumoniae (strain Hungary19A-6): lepA (B1IC02)
- Streptococcus pneumoniae (strain JJA): lepA (C1CEG3)
- Streptococcus pneumoniae (strain P1031): lepA (C1CKU6)
- Streptococcus pneumoniae (strain Taiwan19F-14): lepA (C1CR98)
- Streptococcus pneumoniae serotype 19F (strain G54): lepA (B5E4T8)
- Streptococcus pneumoniae serotype 2 (strain D39 / NCTC 7466): lepA (Q04KB7)
- Streptococcus pneumoniae serotype 4 (strain ATCC BAA-334 / TIGR4): lepA (Q97QK5)
- Streptococcus pyogenes serotype M1: lepA (Q99ZV8)
- Streptococcus pyogenes serotype M12 (strain MGAS2096): lepA (Q1JC06)
- Streptococcus pyogenes serotype M12 (strain MGAS9429): lepA (Q1JLY8)
- Streptococcus pyogenes serotype M18 (strain MGAS8232): lepA (Q8P173)
- Streptococcus pyogenes serotype M2 (strain MGAS10270): lepA (Q1JH37)
- Streptococcus pyogenes serotype M28 (strain MGAS6180): lepA (Q48TU0)
- Streptococcus pyogenes serotype M3 (strain ATCC BAA-595 / MGAS315): lepA (P0DC22)
- Streptococcus pyogenes serotype M3 (strain SSI-1): lepA (P0DC23)
- Streptococcus pyogenes serotype M4 (strain MGAS10750): lepA (Q1J6V6)
- Streptococcus pyogenes serotype M49 (strain NZ131): lepA (B5XLC6)
- Streptococcus pyogenes serotype M6 (strain ATCC BAA-946 / MGAS10394): lepA (Q5XCD2)
- Streptococcus suis (strain 05ZYH33): lepA (A4VUL8)
- Streptococcus suis (strain 98HAH33): lepA (A4W0W0)
- Streptococcus thermophilus (strain ATCC BAA-250 / LMG 18311): lepA (Q5M4M2)
- Streptococcus thermophilus (strain ATCC BAA-491 / LMD-9): lepA (Q03KW7)
- Streptococcus thermophilus (strain CNRZ 1066): lepA (Q5M008)
- Streptococcus uberis (strain ATCC BAA-854 / 0140J): lepA (B9DSE0)
- Streptomyces avermitilis (strain ATCC 31267 / DSM 46492 / JCM 5070 / NBRC 14893 / NCIMB 12804 / NRRL 8165 / MA-4680): lepA (Q82BZ3)
- Streptomyces coelicolor (strain ATCC BAA-471 / A3(2) / M145): lepA (Q9RDC9)
- Streptomyces griseus subsp. griseus (strain JCM 4626 / CBS 651.72 / NBRC 13350 / KCC S-0626 / ISP 5235): lepA (B1VY28)
- Stutzerimonas stutzeri (strain A1501) (Pseudomonas stutzeri): lepA (A4VIX2)
- Sulfurimonas denitrificans (strain ATCC 33889 / DSM 1251) (Thiomicrospira denitrificans (strain ATCC 33889 / DSM 1251)): lepA (Q30Q17)
- Symbiobacterium thermophilum (strain DSM 24528 / JCM 14929 / IAM 14863 / T): lepA (Q67S76)
- Synechococcus elongatus (strain ATCC 33912 / PCC 7942 / FACHB-805) (Anacystis nidulans R2): lepA (Q31R08)
- Synechococcus sp. (strain ATCC 27144 / PCC 6301 / SAUG 1402/1) (Anacystis nidulans): lepA (Q5N390)
- Synechococcus sp. (strain CC9311): lepA (Q0ICF2)
- Synechococcus sp. (strain CC9605): lepA (Q3ALG5)
- Synechococcus sp. (strain CC9902): lepA (Q3AWX3)
- Synechococcus sp. (strain JA-2-3B'a(2-13)) (Cyanobacteria bacterium Yellowstone B-Prime): lepA (Q2JQ51)
- Synechococcus sp. (strain JA-3-3Ab) (Cyanobacteria bacterium Yellowstone A-Prime): lepA (Q2JWR1)
- Synechococcus sp. (strain RCC307): lepA (A5GRE6)
- Synechococcus sp. (strain WH7803): lepA (A5GMR2)
- Synechocystis sp. (strain ATCC 27184 / PCC 6803 / Kazusa): lepA (P74751)
- Syntrophobacter fumaroxidans (strain DSM 10017 / MPOB): lepA (A0LI00)
- Syntrophomonas wolfei subsp. wolfei (strain DSM 2245B / Goettingen): lepA (Q0AWL9)
- Syntrophotalea carbinolica (strain DSM 2380 / NBRC 103641 / GraBd1) (Pelobacter carbinolicus): lepA (Q3A445)
- Syntrophus aciditrophicus (strain SB): lepA (Q2LTN3)
- Teredinibacter turnerae (strain ATCC 39867 / T7901): lepA (C5BRN3)
- Thermoanaerobacter pseudethanolicus (strain ATCC 33223 / 39E) (Clostridium thermohydrosulfuricum): lepA (B0KA85)
- Thermoanaerobacter sp. (strain X514): lepA (B0K3Y4)
- Thermobifida fusca (strain YX): lepA (Q47RQ0)
- Thermosynechococcus vestitus (strain NIES-2133 / IAM M-273 / BP-1): lepA (Q8DM20)
- Thermotoga maritima (strain ATCC 43589 / DSM 3109 / JCM 10099 / NBRC 100826 / MSB8): lepA (Q9X1V8)
- Thermus thermophilus (strain ATCC 27634 / DSM 579 / HB8): lepA (Q5SKA7)
- Thermus thermophilus (strain ATCC BAA-163 / DSM 7039 / HB27): lepA (Q72KV2)
- Thiobacillus denitrificans (strain ATCC 25259 / T1): lepA (Q3SH47)
- Tolumonas auensis (strain DSM 9187 / NBRC 110442 / TA 4): lepA (C4LBZ6)
- Treponema denticola (strain ATCC 35405 / DSM 14222 / CIP 103919 / JCM 8153 / KCTC 15104): lepA (P60794)
- Treponema pallidum (strain DSM 117211 / Nichols): lepA (O83523)
- Treponema pallidum subsp. pallidum (strain SS14): lepA (B2S3A4)
- Trichlorobacter lovleyi (strain ATCC BAA-1151 / DSM 17278 / SZ) (Geobacter lovleyi): lepA (B3E9R0)
- Trichodesmium erythraeum (strain IMS101): lepA (Q112D2)
- Trichormus variabilis (strain ATCC 29413 / PCC 7937) (Anabaena variabilis): lepA (Q3MG20)
- Tropheryma whipplei (strain TW08/27) (Whipple's bacillus): lepA (Q83NI1)
- Tropheryma whipplei (strain Twist) (Whipple's bacillus): lepA (Q83MZ5)
- Ureaplasma parvum serovar 3 (strain ATCC 27815 / 27 / NCTC 11736): lepA (B1AIW2)
- Ureaplasma parvum serovar 3 (strain ATCC 700970): lepA (Q9PQG7)
- Ureaplasma urealyticum serovar 10 (strain ATCC 33699 / Western): lepA (B5ZBD4)
- Variovorax paradoxus (strain S110): lepA (C5CSF2)
- Verminephrobacter eiseniae (strain EF01-2): lepA (A1WMW4)
- Vesicomyosocius okutanii subsp. Calyptogena okutanii (strain HA): lepA (A5CWJ4)
- Vibrio atlanticus (strain LGP32) (Vibrio splendidus (strain Mel32)): lepA (B7VK81)
- Vibrio campbellii (strain ATCC BAA-1116): lepA (A7MZB0)
- Vibrio cholerae serotype O1 (strain ATCC 39315 / El Tor Inaba N16961): lepA (Q9KPB0)
- Vibrio cholerae serotype O1 (strain ATCC 39541 / Classical Ogawa 395 / O395): lepA (A5F5G3)
- Vibrio cholerae serotype O1 (strain M66-2): lepA (C3LR06)
- Vibrio parahaemolyticus serotype O3:K6 (strain RIMD 2210633): lepA (Q87LN7)
- Vibrio vulnificus (strain CMCP6): lepA (Q8DC78)
- Vibrio vulnificus (strain YJ016): lepA (Q7MHN6)
- Wigglesworthia glossinidia brevipalpis: lepA (Q8D307)
- Wolbachia pipientis subsp. Culex pipiens (strain wPip): lepA (B3CPV1)
- Wolbachia pipientis wMel: lepA (Q73HR8)
- Wolbachia sp. subsp. Brugia malayi (strain TRS): lepA (Q5GRW9)
- Wolbachia sp. subsp. Drosophila simulans (strain wRi): lepA (C0R5S3)
- Wolinella succinogenes (strain ATCC 29543 / DSM 1740 / CCUG 13145 / JCM 31913 / LMG 7466 / NCTC 11488 / FDC 602W) (Vibrio succinogenes): lepA (Q7M8H5)
- Xanthobacter versatilis: lepA (A7IEG8)
- Xanthomonas campestris pv. campestris (strain 8004): lepA (Q4USF4)
- Xanthomonas campestris pv. campestris (strain ATCC 33913 / DSM 3586 / NCPPB 528 / LMG 568 / P 25): lepA (Q8PB55)
- Xanthomonas campestris pv. campestris (strain B100): lepA (B0RX30)
- Xanthomonas citri pv. citri (strain 306): lepA (Q8PMV3)
- Xanthomonas euvesicatoria pv. vesicatoria (strain 85-10) (Xanthomonas campestris pv. vesicatoria): lepA (Q3BVV9)
- Xanthomonas oryzae pv. oryzae (strain KACC10331 / KXO85): lepA (Q5H1R5)
- Xanthomonas oryzae pv. oryzae (strain MAFF 311018): lepA (Q2P4M4)
- Xanthomonas oryzae pv. oryzae (strain PXO99A): lepA (B2SRY0)
- Xylella fastidiosa (strain 9a5c): lepA (Q9PBA1)
- Xylella fastidiosa (strain M12): lepA (B0U3D5)
- Xylella fastidiosa (strain M23): lepA (B2I601)
- Xylella fastidiosa (strain Temecula1 / ATCC 700964): lepA (Q87C09)
- Yersinia enterocolitica serotype O:8 / biotype 1B (strain NCTC 13174 / 8081): lepA (A1JKK1)
- Yersinia pestis: lepA (Q8ZD74)
- Yersinia pestis (strain Pestoides F): lepA (A4TKY0)
- Yersinia pestis bv. Antiqua (strain Angola): lepA (A9R400)
- Yersinia pestis bv. Antiqua (strain Antiqua): lepA (Q1C557)
- Yersinia pestis bv. Antiqua (strain Nepal516): lepA (Q1CKE6)
- Yersinia pseudotuberculosis serotype I (strain IP32953): lepA (Q667U9)
- Yersinia pseudotuberculosis serotype IB (strain PB1/+): lepA (B2KA49)
- Yersinia pseudotuberculosis serotype O:1b (strain IP 31758): lepA (A7FFT7)
- Yersinia pseudotuberculosis serotype O:3 (strain YPIII): lepA (B1JRC5)
- Zymomonas mobilis subsp. mobilis (strain ATCC 31821 / ZM4 / CP4): lepA (Q5NLP5)

This is EC 3.6.5.n1, elongation factor 4.
Class: Hydrolases (EC 3.-.-.-) > Acting on acid anhydrides (EC 3.6.-.-) > Acting on GTP; involved in cellular and subcellular movement (EC 3.6.5.-)
Comments:
- The enzyme is required for accurate and efficient protein synthesis under certain stress conditions.
- May act as a fidelity factor of the translation reaction, by catalyzing a one-codon backward translocation of tRNAs on improperly translocated ribosomes.
- Back-translocation proceeds from a post-translocation (POST) complex to a pre-translocation (PRE) complex, thus giving elongation factor G a second chance to translocate the tRNAs correctly.
- Binds to ribosomes in a GTP-dependent manner. (part 2 of 2)
